ScrR regulon
Clostridium perfringens ATCC 13124, RegPrecise 3

Biological process: Sucrose utilization
Effector: Sucrose-6-phosphate
Regulator family: LacI
Regulator locus tag: CPF_1784
Regulog: ScrR - Clostridia-1
Regulator type: Transcription factor
Regulation mode: repressor
Size: 4 genes in 1 operons
Method: comparative genomics reconstruction; positions are relative to the first gene's start codon

Regulated operons:
- scrA-scrR-scrB-scrK. Sites: TTATGAAACTAATTCCATAT at -244 (score 5.9); ATATGGAACTGATACCATAT at -71 (score 6.7). Genes: scrA (CPF_1785): Sucrose specific PTS system, IIABC component (EC 2.7.1.69); scrR (CPF_1784): Sucrose utilization transcriptional regulator ScrR, LacI family; scrB (CPF_1783): Sucrose-6-phosphate hydrolase (EC 3.2.1.26); scrK (CPF_1782): Fructokinase (EC 2.7.1.4).
